ORMDL3 (ORM1-like 3 (S. cerevisiae))
Signalling relations curated in SPIKE. Organism: Homo sapiens.

Interacts with: EEF1A1 (IP) [PMID 16169070]; CCR5 (Y2H) [PMID 17145710]